Glycan: III3,IV2Fuca,IV3GalNAca-nLc4-Cer
KEGG glycan G00734
Also called: (Gal)2 (GalNAc)1 (Glc)1 (GlcNAc)1 (LFuc)2 (Cer)1

[Properties]
Mass: 1185.1 (Cer)
Composition: (Gal)2 (GalNAc)1 (Glc)1 (GlcNAc)1 (LFuc)2 (Cer)1

[Pathways]
Glycosphingolipid biosynthesis - lacto and neolacto series (map00601)
Metabolic pathways (map01100)

[Networks]
Blood group carbohydrate antigen biosynthesis (nt06035)

[Classification]
Blood groups and carbohydrate antigens [br08110.html] > Lewis blood group
Glycan epitopes [br08111.html]
